iron(III) enterobactin esterase
Rhea reaction RHEA:30111

Enzyme classification: EC 3.1.1.108, iron(III) enterobactin esterase
Equation: Fe(III)-enterobactin + 3 H2O + H(+) = Fe(III)-[N-(2,3-dihydroxybenzoyl)-L-serine] + 2 N-(2,3-dihydroxybenzoyl)-L-serine
Left side:
- Fe(III)-enterobactin [ferrienterobactin(3−)]: CHEBI:28199; formula C30H21FeN3O15, charge -3; SMILES O=C1N[C@H]2COC(=O)[C@@H]3COC(=O)[C@H](COC2=O)NC(=O)c2cccc4c2O[Fe-3]25(Oc6cccc1c6O2)(Oc1cccc(c1O5)C(=O)N3)O4
- H(+) [hydron]: CHEBI:15378; formula H, charge 1; SMILES [H+]
- 3 x H2O [water]: CHEBI:15377; formula H2O, charge 0; SMILES O
Right side:
- Fe(III)-[N-(2,3-dihydroxybenzoyl)-L-serine]: CHEBI:143010; formula C10H8FeNO6, charge 0; SMILES O=C(N[C@@H](CO)C(=O)[O-])c1cccc2c1O[Fe+]O2
- 2 x N-(2,3-dihydroxybenzoyl)-L-serine [N-(2,3-dihydroxybenzoyl)-L-serinate]: CHEBI:58154; formula C10H10NO6, charge -1; SMILES O=C(N[C@@H](CO)C(=O)[O-])c1cccc(O)c1O
Reaction SMILES (left to right): [H][C@]12COC(=O)[C@]3([H])COC(=O)[C@]([H])(COC1=O)NC(=O)C1=C4O[Fe-3]56(OC7=CC=CC(=C7O5)C(=O)N2)(OC2=CC=CC(=C2O6)C(=O)N3)OC4=CC=C1.[H]O[H].[H]O[H].[H]O[H].[H+]>>O=C(N[C@@H](CO)C(=O)[O-])C1=C2O[Fe+]OC2=CC=C1.O=C(N[C@@H](CO)C(=O)[O-])C1=CC=CC(O)=C1O.O=C(N[C@@H](CO)C(=O)[O-])C1=CC=CC(O)=C1O
Status: approved, chemically balanced.
Cross-references: Reactome R-HSA-9911599.1; EcoCyc RXN-20025; MetaCyc RXN-20025
Comment: Multi-step reaction: RHEA:59256 + RHEA:59260 + RHEA:59264

Enzymes curated in Swiss-Prot (5 proteins, 5 organisms):
- Escherichia coli (strain K12): fes, Iron(III) enterobactin esterase (P13039; physiological direction left-to-right; experimental; PMID:150859, PMID:1534808, PMID:8148617)
- Escherichia coli O6:H1 (strain CFT073 / ATCC 700928 / UPEC): fes, Iron(III) enterobactin esterase (A0A0H2V760; physiological direction left-to-right; experimental; PMID:16076215)
- Pseudomonas aeruginosa (strain ATCC 15692 / DSM 22644 / CIP 104116 / JCM 14847 / LMG 12228 / 1C / PRS 101 / PAO1): pfeE, Iron(III) enterobactin esterase (Q9I0F2; physiological direction left-to-right; experimental; PMID:30086222)
- Dickeya dadantii (strain 3937) (Erwinia chrysanthemi (strain 3937)): fes, Iron(III) enterobactin esterase (O51900; physiological direction left-to-right; by similarity)
- Yersinia enterocolitica: fes, Iron(III) enterobactin esterase (Q56855; physiological direction left-to-right; by similarity)

Literature: PMID:1534808, PMID:3040679, PMID:4330269, PMID:150859, PMID:8148617, PMID:30086222
